Organism: Pseudomonas aeruginosa PAO1
Source: PAMDB

## Proteins
Aromatic-amino-acid aminotransferase (tyrB, PA3139)

## Metabolites
Aldehyde; Ammonia; Hydrogen peroxide; L-Aspartic acid; L-Glutamate; Oxalacetic acid; Oxygen; Water; alpha-Ketoglutarate

Pathway: Isoquinoline alkaloid biosynthesis (pae00950)